MNXR176228: SoxB

Reaction: sulfate (MNXM58) + SoxZY-Proteins (MNXM681520) = SoxZY-Thiocysteine-Sulfate (MNXM681522) + H2O (WATER)
Not balanced or not checked.

The same reaction in each source database:
- ModelSEED rxn22266 (SoxB; RXN-11954.c): H2O + SoxZY-Thiocysteine-Sulfate = Sulfate + SoxZY-Proteins
- ModelSEED rxn22267 (SoxB; RXN-11954.p): H2O + SoxZY-Thiocysteine-Sulfate = Sulfate + SoxZY-Proteins
